Nipal4 mouse PMID:38692573
GO-CAM causal activity model. Organism: Mus musculus.

Activities in causal order:
1. activity of Nipal4 [PMID 38692573]
   is causally upstream of or within step 2 (ceramide metabolic process) [PMID 38692573]

2. ceramide metabolic process
   occurs in: epidermal cell [PMID 38692573]

3. activity of Nipal4 [PMID 38692573]
   is causally upstream of or within step 4 (glucosylceramide metabolic process) [PMID 38692573]

4. glucosylceramide metabolic process
   occurs in: epidermal cell [PMID 38692573]

5. activity of Nipal4 [PMID 38692573]
   is causally upstream of or within step 6 (triglyceride metabolic process) [PMID 38692573]

6. triglyceride metabolic process
   occurs in: epidermal cell [PMID 38692573]

7. activity of Nipal4 [PMID 38692573]
   is causally upstream of or within step 8 (fatty acid metabolic process) [PMID 38692573]

8. fatty acid metabolic process
   occurs in: epidermal cell [PMID 38692573]

9. activity of Nipal4 [PMID 38692573]
   is causally upstream of or within step 10 (lipid metabolic process) [PMID 38692573]

10. lipid metabolic process
   occurs in: epidermal cell [PMID 38692573]

Gene products: Nipal4